Organism: Homo sapiens

Complexes listed under this subunit:
- MINOS complex: [this subunit], MICOS10, CHCHD3 [CORUM; PMID 23676277]
- HT_DM_Cluster151: MTX2, [this subunit], CHCHD6, CHCHD3, SAMM50 [Compleat; PMID 22036573]
- MIB complex: MTX2, MTX1, [this subunit], MICOS10, MICOS13, APOOL, CHCHD6, APOO, DNAJC11, CHCHD3, SAMM50 [CORUM; PMID 26477565]
- MICOS complex: [this subunit], MICOS10, MICOS13, APOOL, CHCHD6, APOO, CHCHD3 [CORUM, ComplexPortal; PMID 30496485, 26477565, 31387448, 25997101, 14755292]

Subunit: IMMT